Type: synthetic organic, approved drug

Targets:
D1 receptor [DRD1] (antagonist; pKi 7.1; human)
D2 receptor [DRD2] (antagonist; pKi 8.4; human)
D3 receptor [DRD3] (antagonist; pKi 8.4; human)
D4 receptor [DRD4] (antagonist; pKi 6.1; human)

Ligand: prochlorperazine